Glutamate dehydrogenase complex
Organism: Escherichia coli K-12
Complex Portal accession: CPX-1976
Also called: NADP+-dependent glutamate dehydrogenase; glutamate dehydrogenase (NADP+); L-glutamate dehydrogenase; L-glutamic acid dehydrogenase; NAD(P)-glutamate dehydrogenase; NAD(P)H-dependent glutamate dehydrogenase; dehydrogenase, glutamate (nicotinamide adenine dinucleotide (phosphate)); glutamic acid dehydrogenase; glutamic dehydrogenase; L-glutamate:NADP+ oxidoreductase (deaminating); Dhe4 complex
Assembly: Homohexamer

Catalyses the reversible oxidative deamination of L-glutamate to alpha-ketoglutarate via oxidative deamination using NADH+ as the cofactor. Links amino acid metabolism to the tricarboxylic acid (TCA) cycle.

Properties: NADP+ cofactor binds to only one subunit of the enzyme.

Gene Ontology: glutamate dehydrogenase (NADP+) activity (GO:0004354); glutamate metabolic process (GO:0006536); glutamate binding (GO:0016595); glutamate dehydrogenase complex (GO:1990148)

Components:
- NADP(+) (CHEBI:18009), 1 copy
- gdhA (NADP-specific glutamate dehydrogenase, UniProt P00370), 6 copies

Ligands: L-glutamate (CHEBI:29985 or CHEBI:29988)
EC: 1.4.1.4
Rhea reactions: RHEA:11612
PDB structures: 4bht
Evidence: physical interaction evidence used in manual assertion (ECO:0000353); intact:EBI-6896131
References: PMID 23879525